AKAP2 (A kinase (PRKA) anchor protein 2)
Signalling relations curated in SPIKE. Organism: Homo sapiens.

- Upstream: ATR regulates (effect not stated) AKAP2 by phosphorylation. Stokes et al (Comb Lab) [Stokes 2007, PMID 18077418]
- Interacts with: CRK [PMID 17474147]; SRC [PMID 17474147]; PLCG1 [PMID 17474147]; PIK3R1 [PMID 17474147]; GRB2 [PMID 17474147]; NCK1 [PMID 17474147]; NCOA1 [PMID 17474147]; AHSA1 [PMID 17474147]